Caption: This diagram illustrates two distinct TME niches that contribute to immune escape and resilience in CCA. On the left, the hypoxic niche is depicted. Hypoxia in the TME leads to stabilization and activation of HIF-1α, which upregulates the expression of PD-L1 on CCA cells. This results in immune evasion by inhibiting T cell activation, as PD-L1 interacts with the PD-1 receptor on T cells. On the right, the oxidative and stromal niche is shown. High oxidative stress in the TME induces oxidative phosphorylation, activating the KEAP1/NRF2 signaling pathway. NRF2 translocates into the nucleus and promotes the expression of antioxidant genes, helping the tumor cells survive in the harsh oxidative environment. This creates an “oxidative, checkpoint-permissive niche” where the tumor becomes resilient to immune attacks and immune checkpoint mechanisms effectively suppress immune responses. CCA, Cholangiocarcinoma; TME, tumor microenvironment; CAF, Cancer-Associated fibroblast
Paper: Metabolic collusion driving immune evasion in cholangiocarcinoma: unmasking the dual control of the immuno-metabolic microenvironment. Jingnan Xue, et al. Front Immunol. 2025 Nov 28;16(NA). PMC12698618, F7
Pathway figure: This diagram illustrates two distinct TME niches that contribute to immune escape and resilience in CCA
